Organism: Pseudomonas paraeruginosa PA7
EC: 6.1.1.11
Copies in the complex: 2

Function:
Catalyzes the attachment of serine to tRNA(Ser). Is also able to aminoacylate tRNA(Sec) with serine, to form the misacylated tRNA L-seryl-tRNA(Sec), which will be further converted into selenocysteinyl-tRNA(Sec).

Reactions catalysed:
L-Serine + Adenosine triphosphate + Hydrogen Ion + tRNA(Ser) => Adenosine monophosphate + Pyrophosphate + L-Seryl-tRNA(Ser)

Enzyme or complex: seryl-tRNA synthetase (Serine--tRNA ligase, serS, UniProt A6V4H5)